Pleiotrophin (gene PTN, UniProt P21246, HMDBP02150, locus 7q33); also called HB-GAM, HBBM, HBGF-8, HBNF-1, Heparin-binding brain mitogen, Heparin-binding growth factor 8, Heparin-binding growth-associated molecule, Heparin-binding neurite outgrowth-promoting factor 1, OSF-1, Osteoblast-specific factor 1, PTN

Organism: Homo sapiens
Type: enzyme
Location: Secreted
General function: Involved in growth factor activity
Specific function: Heparin binding mitogenic protein. Has neurite extension activity
Domains: PTN_MK_C (PF01091), PTN_MK_N (PF05196)

Associated metabolites
Heparin

Gene Ontology
Function: growth factor activity; binding; receptor binding; protein binding

References
PMID 14702039, PMID 15489334, PMID 12690205, PMID 1701634, PMID 2270483, PMID 1768439, PMID 1457401, PMID 8484754, PMID 9299545, PMID 2388713, PMID 1733956, PMID 8241100, PMID 8484780